C1a-C1a:N1b+*-*+S2a:*-*
KEGG reaction class RC02986 (atom-type changes at the reaction centre, the different atoms and the matched atoms)

[Substrate-product pairs]
* Dimethylamine / 2-(Methylthio)ethanesulfonate

[Reactions]
* Dimethylamine + Coenzyme M <=> 2-(Methylthio)ethanesulfonate + Methylamine (R09999)

[Pathways]
* Methane metabolism (rn00680)
* Metabolic pathways (rn01100)
* Microbial metabolism in diverse environments (rn01120)
* Carbon metabolism (rn01200)

[Orthologs]
* [methyl-Co(III) methylamine-specific corrinoid protein]:coenzyme M methyltransferase [EC:2.1.1.247] (K14082)
* dimethylamine---corrinoid protein Co-methyltransferase [EC:2.1.1.249] (K16178)
* dimethylamine corrinoid protein (K16179)
